Compound: Isazofos
KEGG compound C19001

[Properties]
  Formula: C9H17ClN3O3PS
  Exact mass: 313.0417
  Mol weight: 313.74

[Classification]
  Pesticides > Obsolete pesticides > Insecticides > Organophosphorus insecticides

[Cross-references]
  CAS: 42509-80-8
  PubChem: 124489673
  ChEBI: 82135
